L-tryptophan biosynthesis in Chlorobium phaeobacteroides (strain BS1)

Class: Amino-acid biosynthesis

Sub-pathway: L-tryptophan from chorismate
Step 2 of 5: Anthranilate phosphoribosyltransferase, gene trpD (Cphamn1_0603), UniProt B3EMT4, EC 2.4.2.18
  N-(5-phospho-beta-D-ribosyl)anthranilate + diphosphate = 5-phospho-alpha-D-ribose 1-diphosphate + anthranilate [RHEA:11768]
  Cofactors: Mg(2+)
  Function: Catalyzes the transfer of the phosphoribosyl group of 5-phosphorylribose-1-pyrophosphate (PRPP) to anthranilate to yield N-(5'-phosphoribosyl)-anthranilate (PRA).
  Evidence for the pathway: by sequence model
Step 3 of 5: N-(5'-phosphoribosyl)anthranilate isomerase, gene trpF (Cphamn1_1642), UniProt B3EKM6, EC 5.3.1.24
  N-(5-phospho-beta-D-ribosyl)anthranilate = 1-(2-carboxyphenylamino)-1-deoxy-D-ribulose 5-phosphate [RHEA:21540]
  Evidence for the pathway: by sequence model
Step 5 of 5: Tryptophan synthase alpha chain, gene trpA (Cphamn1_0786), UniProt B3ENW0, EC 4.2.1.20
  (1S,2R)-1-C-(indol-3-yl)glycerol 3-phosphate + L-serine = D-glyceraldehyde 3-phosphate + L-tryptophan + H2O [RHEA:10532]
  Evidence for the pathway: by sequence model
